Reaction pattern (SMIRKS) and its reactant and product patterns
[#6:5]-[#7:1](-[#6:7])-[#6:3](-[#1,#6:6])=[O:4]
[#8-]-[#6:3](-[#1,#6:6])=[O:4].[#6:5]-[#7:1]-[#6:7]

Rule tertiary Amide > Carboxylate + secondary Amine: [#6:5]-[#7:1](-[#6:7])-[#6:3](-[#1,#6:6])=[O:4]>>[#8-]-[#6:3](-[#1,#6:6])=[O:4].[#6:5]-[#7:1]-[#6:7]